heart development enabled by asb2b, smad9 (D.rerio)
GO-CAM causal activity model. Organism: Danio rerio.
Gene products: asb2b, smad9

Activities:
1. activity of asb2b [PMID 34845242]
   is causally upstream of or within heart development [PMID 34845242]
2. activity of smad9 [PMID 34845242]
   is causally upstream of or within step 3 (regulation of BMP signaling pathway) [PMID 34845242]
3. regulation of BMP signaling pathway
   part of: heart development [PMID 34845242]
Other statements:
- asb2b
- heart development
- molecular_function